MNXR176335: UDP-galactose-dependent digalactosyldiacylglycerol synthase

Reaction: UDP + H(+) + 1-18:0-2-18:3-digalactosyldiacylglycerol = UDP-alpha-D-galactose + 1-18:0-2-18:3-monogalactosyldiacylglycerol
Mass and charge balanced.
Compounds:
- UDP (MNXM1102128; chebi:58223), C9H11N2O12P2, charge -3, SMILES O=C1C=CN([C@@H]2O[C@H](COP(=O)([O-])OP(=O)([O-])[O-])[C@@H](O)[C@H]2O)C(=O)N1
- H(+) (MNXM1; mnx:PROTON), H, charge 1, SMILES [H+]
- 1-18:0-2-18:3-digalactosyldiacylglycerol (MNXM32537; metacycM:CPD-8309), C51H90O15, charge 0, SMILES CC/C=C\C/C=C\C/C=C\CCCCCCCC(=O)OC(COC(=O)CCCCCCCCCCCCCCCCC)COC1OC(COC2OC(CO)C(O)C(O)C2O)C(O)C(O)C1O
- UDP-alpha-D-galactose (MNXM1104754; chebi:66914), C15H22N2O17P2, charge -2, SMILES O=C1C=CN([C@@H]2O[C@H](COP(=O)([O-])OP(=O)([O-])O[C@H]3O[C@H](CO)[C@H](O)[C@H](O)[C@H]3O)[C@@H](O)[C@H]2O)C(=O)N1
- 1-18:0-2-18:3-monogalactosyldiacylglycerol (MNXM32538; metacycM:CPD-8318), C45H80O10, charge 0, SMILES CC/C=C\C/C=C\C/C=C\CCCCCCCC(=O)OC(COC(=O)CCCCCCCCCCCCCCCCC)COC1OC(CO)C(O)C(O)C1O
EC numbers: 2.4.1.241 (digalactosyldiacylglycerol synthase)

The same reaction in each source database:
- ModelSEED rxn22699 (UDP-galactose-dependent digalactosyldiacylglycerol synthase; DGD1; DGD2; DGDG synthase (ambiguous); RXN-1225.c.metaexp.CPD-8309_CPD-8318; UDP-galactose-dependent DGDG synthase; UDP-galactose:3-(beta-D-galactosyl)-1,2-diacyl-sn-glycerol 6-alpha-galactosyltransferase; UDP-galactose:MGDG galactosyltransferase; digalactosyldiacylglycerol synthase): UDP-galactose + 1-18:0-2-18:3-monogalactosyldiacylglycerol = UDP + 1-18:0-2-18:3-digalactosyldiacylglycerol
- ModelSEED rxn37141 (UDP-galactose-dependent digalactosyldiacylglycerol synthase; DGD1; DGD2; DGDG synthase (ambiguous); RXN-1225.d.metaexp.CPD-8309_CPD-8318; UDP-galactose-dependent DGDG synthase; UDP-galactose:3-(beta-D-galactosyl)-1,2-diacyl-sn-glycerol 6-alpha-galactosyltransferase; UDP-galactose:MGDG galactosyltransferase; digalactosyldiacylglycerol synthase): UDP-galactose + 1-18:0-2-18:3-monogalactosyldiacylglycerol = UDP + 1-18:0-2-18:3-digalactosyldiacylglycerol
